A drug

Properties:
- Formula: H3PO2
- Exact mass: 65.9871
- Mol weight: 66.00

Efficacy:
- Pharmaceutic aid (antioxidant)

Name of this drug: Hypophosphorous acid (NF)
KEGG drug D02334
Also called: Phosphinic acid

Comment:
- Same as: C05339

Cross-references:
- CAS: 6303-21-5
- PubChem: 7849393
- ChEBI: 29031
- LigandBox: D02334
- J-GLOBAL: J95.183H
